Regulon: pepA regulon
Organism: Escherichia coli str. K-12 substr. MG1655
Source: Abasy Atlas
Regulator gene: b4260, aminopeptidase A/I

Repressed targets (3):
- carB (b0033), carbamoyl phosphate synthetase, β chain: strong evidence
- pepA (b4260), aminopeptidase A/I: strong evidence
- carA (b0032), carbamoyl phosphate synthetase, α chain: strong evidence
